GATAD2B: innate immunity interactions
Curated in InnateDB. Organism: Homo sapiens.

RNF2 (RING1B) physically associates with GATAD2B (physical association). anti bait coimmunoprecipitation, epithelial cell, prostate gland, PMID 24457600
SUZ12 physically associates with GATAD2B (physical association). anti bait coimmunoprecipitation, epithelial cell, prostate gland, PMID 24457600